Automatic matches of the figure's words to Homo sapiens gene names (unchecked): HDAC2, FOSL2, E2F1, CCNH, MNAT1, CDK7, CDK4, CDK2, CCND2, CDKN2D, NFKB1, GPX1, GPX4, GPX8, NOX4, SOD2, PROX1, PRDX2, PRDX3, VCAM1, HIF1A, CAT, PRDX4, PRDX6

Caption: OS vs. PS log fold-change (LFC) data projected onto the custom pathway consisting of genes and mechanisms exhibiting differential response between OS vs. PS. The heat maps below the gene nodes show the time course of transcriptional changes, representing, from left to right, hours 1, 2, 3, 4, 6, 9, 12, 16, 20, and 24. (A) G1-to-S transition pathway. G1-to-S transition is dependent on the E2F1 activation through RB phosphorylation, which is facilitated in part by CDK2 (bound to cyclin E) and CDK4 (bound to cyclin D). The CDK proteins must be activated by interacting with the CDK-activating kinase. CDKs can also be inhibited by proteins such as CDKN2D. (B) Reconstructed pathway of oxidative stress and superoxide metabolism. Oxygen in the cell is converted to superoxide, hydrogen peroxide, and finally water. Reactive oxygen species are also known to activate HIF1A, a marker of hypoxia. The metallothionein MT1X, which is thought to be hypoxia-responsive, is also shown. (C) AP-1 family of genes and the antioxidant product NQO1. (D) NF-κB and NF-κB target genes.
Paper: Systems biology analysis of longitudinal functional response of endothelial cells to shear stress. Nassim E. Ajami, et al. Proc Natl Acad Sci U S A. 2017 Oct 10;114(41):10990-10995. PMC5642700, F1
Pathway figure: Systems biology analysis of longitudinal functional response of endothelial cells to shear stress
